MNXR164496: reaction in the MetaNetX namespace

Reaction: a [protein]-L-lysine (MNXM729235) + 2''-O-acetyl-ADP-D-ribose (MNXM732228) = (6)-[1,1-(5-adenosylyl-alpha-D-ribose-1,2-di-O-yl)ethyl]-L-lysine residue (MNXM743090) + H2O (WATER)
Mass and charge balanced.
Compounds:
- a [protein]-L-lysine (MNXM729235; metacycM:Protein-L-lysine), C6H13N2O*2, charge 1, SMILES [*]N[C@@H](CCCC[NH3+])C([*])=O
- 2''-O-acetyl-ADP-D-ribose (MNXM732228; chebi:83767), C17H23N5O15P2, charge -2, SMILES CC(=O)O[C@H]1C(O)O[C@H](COP(=O)([O-])OP(=O)([O-])OC[C@H]2O[C@@H](N3C=NC4=C(N)N=CN=C43)[C@H](O)[C@@H]2O)[C@H]1O
- (6)-[1,1-(5-adenosylyl-alpha-D-ribose-1,2-di-O-yl)ethyl]-L-lysine residue (MNXM743090; chebi:143536), C23H34N7O15P2*2, charge -1, SMILES [*]N[C@@H](CCCC[NH2+]C1(C)O[C@H]2O[C@H](COP(=O)([O-])OP(=O)([O-])OC[C@H]3O[C@@H](N4C=NC5=C4N=CN=C5N)[C@H](O)[C@@H]3O)[C@@H](O)[C@H]2O1)C([*])=O
- H2O (WATER; mnx:WATER), H2O, charge 0, SMILES [H]O[H]

The same reaction in each source database:
- MetaCyc RXN-19920: a [protein]-N6-[1,1-(5-adenosylyl-alpha-D-ribose-1,2-di-O-yl)ethyl]-L-lysine + H2O => a [protein]-L-lysine + 2''-O-acetyl-ADP-ribose
